xanthocillin biosynthetic gene cluster (FunBGCs FBGC00570)

Organism: Aspergillus fumigatus Af293
Core enzymes: ICS

Genes, in cluster order
- xanG (AFUA_5G02610; EAL86043.1): cytochrome P450 monooxygenase XanG. EC 1.14.-.-
- xanG (AFUA_5G02620; EAL86042.1): cytochrome P450 monooxygenase XanG. EC 1.14.-.-
- xanF (AFUA_5G02630; EAL86041.1): hypothetical protein XanF
- xanE (AFUA_5G02640; EAL86040.1): methyltransferase XanE. EC 2.1.1.-
- xanD (AFUA_5G02650; EBA27256.1): DUF4149 protein XanD
- xanC (AFUA_5G02655; EBA27255.1): transcription factor XanC
- xanB (AFUA_5G02660; EAL86038.2): isocyanide synthase/2OG-Fe(II)-dependent dioxygenase XanB
- xanA (AFUA_5G02670; EAL86037.1): isocyanide hydratase XanA

References: PMID 29844112, doi:10.1128/mBio.00785-18